Ortholog: tachykinin 4
KEGG ortholog K05241
Symbol: TAC4

[Pathways]
- Neuroactive ligand-receptor interaction (map04080)
- Neuroactive ligand signaling (map04082)

[Functional classification]
- KEGG Orthology (KO) > Brite Hierarchies > Protein families: signaling and cellular processes > Cytokines and neuropeptides
- Cytokines and neuropeptides > Neuropeptides > GPCR binding

[Genes in model organisms]
- Homo sapiens (human): TAC4
- Mus musculus (house mouse): Tac4
- Rattus norvegicus (rat): Tac4

[Cross-references]
- GO: 0031837 0031835

[References]
- Page NM et al. Characterization of the endokinins: human tachykinins with cardiovascular activity. Proc Natl Acad Sci U S A 100:6245-50 (2003) doi:10.1073/pnas.0931458100
